beta Carotene
Mus musculus, Comparative Toxicogenomics Database, MeSH D019207

Beta Carotene results in decreased expression of mRNA:
- Adipoq, Cebpa, Cpt1b, Fabp4, Lpl, Ppara, Pparg, Slc2a4 (PMID 21569430)
- Akt1, Vegfa (PMID 36819991)

Beta Carotene results in increased expression of protein:
- Fosl1, Jun, Pik3r5, Prl2c3 (PMID 20025956)
- Gja1 (PMID 16091010)

Interactions in context:
- [BCO1 protein affects the susceptibility to beta Carotene] which affects the expression of ACAD9 mRNA (PMID 24657404)
- [BCO1 protein affects the susceptibility to beta Carotene] which affects the expression of AEBP1 mRNA (PMID 24657404)
- beta Carotene inhibits the reaction [Arsenic Trioxide results in decreased expression of ALAD protein] (PMID 25542264)
- [BCO1 protein affects the susceptibility to beta Carotene] which affects the expression of APPBP2 mRNA (PMID 24657404)
- [BCO1 protein affects the susceptibility to beta Carotene] which affects the expression of ARHGAP26 mRNA (PMID 24657404)
- [BCO1 protein affects the susceptibility to beta Carotene] which affects the expression of ATP8B1 mRNA (PMID 24657404)
- BCO1 protein affects the susceptibility to beta Carotene (PMID 24657404)
- [BCO1 protein affects the susceptibility to beta Carotene] which affects the expression of CDCA8 mRNA (PMID 24657404)
- [BCO1 protein affects the susceptibility to beta Carotene] which affects the expression of CENPE mRNA (PMID 24657404)
- [BCO1 protein affects the susceptibility to beta Carotene] which affects the expression of CLCN3 mRNA (PMID 24657404)
- [BCO1 protein affects the susceptibility to beta Carotene] which affects the expression of COQ7 mRNA (PMID 24657404)
- [BCO1 protein affects the susceptibility to beta Carotene] which affects the expression of CTNNAL1 mRNA (PMID 24657404)
- [BCO1 protein affects the susceptibility to beta Carotene] which affects the expression of DHFR mRNA (PMID 24657404)
- [BCO1 protein affects the susceptibility to beta Carotene] which affects the expression of DTWD2 mRNA (PMID 24657404)
- [BCO1 protein affects the susceptibility to beta Carotene] which affects the expression of EDN1 mRNA (PMID 24657404)
- [BCO1 protein affects the susceptibility to beta Carotene] which affects the expression of EIF2S1 mRNA (PMID 24657404)
- [BCO1 protein affects the susceptibility to beta Carotene] which affects the expression of FOXM1 mRNA (PMID 24657404)
- [BCO1 protein affects the susceptibility to beta Carotene] which affects the expression of FZD6 mRNA (PMID 24657404)
- [BCO1 protein affects the susceptibility to beta Carotene] which affects the expression of IRX4 mRNA (PMID 24657404)
- [BCO1 protein affects the susceptibility to beta Carotene] which affects the expression of ITM2A mRNA (PMID 24657404)
- [BCO1 protein affects the susceptibility to beta Carotene] which affects the expression of KIF11 mRNA (PMID 24657404)
- [BCO1 protein affects the susceptibility to beta Carotene] which affects the expression of LANCL1 mRNA (PMID 24657404)
- [BCO1 protein affects the susceptibility to beta Carotene] which affects the expression of LMNB2 mRNA (PMID 24657404)
- [BCO1 protein affects the susceptibility to beta Carotene] which affects the expression of METTL21A mRNA (PMID 24657404)
- [BCO1 protein affects the susceptibility to beta Carotene] which affects the expression of METTL9 mRNA (PMID 24657404)
- [BCO1 protein affects the susceptibility to beta Carotene] which affects the expression of MRPL57 mRNA (PMID 24657404)
- [BCO1 protein affects the susceptibility to beta Carotene] which affects the expression of MTCH2 mRNA (PMID 24657404)
- [BCO1 protein affects the susceptibility to beta Carotene] which affects the expression of NCKAP1 mRNA (PMID 24657404)
- [BCO1 protein affects the susceptibility to beta Carotene] which affects the expression of NOM1 mRNA (PMID 24657404)
- [BCO1 protein affects the susceptibility to beta Carotene] which affects the expression of PARD6A mRNA (PMID 24657404)
- [BCO1 protein affects the susceptibility to beta Carotene] which affects the expression of PCDH1 mRNA (PMID 24657404)
- [BCO1 protein affects the susceptibility to beta Carotene] which affects the expression of PLAT mRNA (PMID 24657404)
- [BCO1 protein affects the susceptibility to beta Carotene] which affects the expression of RPP14 mRNA (PMID 24657404)
- [BCO1 protein affects the susceptibility to beta Carotene] which affects the expression of RRM1 mRNA (PMID 24657404)
- [BCO1 protein affects the susceptibility to beta Carotene] which affects the expression of TFCP2 mRNA (PMID 24657404)
- [BCO1 protein affects the susceptibility to beta Carotene] which affects the expression of THOC7 mRNA (PMID 24657404)
- [BCO1 protein affects the susceptibility to beta Carotene] which affects the expression of TMEM209 mRNA (PMID 24657404)
- [BCO1 protein affects the susceptibility to beta Carotene] which affects the expression of TTC21B mRNA (PMID 24657404)
- [BCO1 protein affects the susceptibility to beta Carotene] which affects the expression of TWF1 mRNA (PMID 24657404)
- [BCO1 protein affects the susceptibility to beta Carotene] which affects the expression of TYMP mRNA (PMID 24657404)
- [BCO1 protein affects the susceptibility to beta Carotene] which affects the expression of YTHDC2 mRNA (PMID 24657404)
- [BCO1 protein affects the susceptibility to beta Carotene] which affects the expression of ZDHHC3 mRNA (PMID 24657404)
- BCO2 protein results in increased metabolism of beta Carotene (PMID 21106934)
- [BCO2 protein results in increased metabolism of beta Carotene] which results in increased chemical synthesis of apocarotenal (PMID 21106934)
- beta Carotene inhibits the reaction [Arsenic Trioxide results in decreased activity of CAT protein] (PMID 25542264)
- [Xiao-Ke-An results in increased abundance of beta Carotene] which results in decreased activity of DPP4 protein (PMID 32535096)
- beta Carotene promotes the reaction [4-(2-(5,6,7,8-tetrahydro-5,5,8,8-tetramethyl-2-naphthalenyl)-1-propenyl)benzoic acid results in increased expression of GJA1 protein] (PMID 16091010)
- Ro 41-5253 inhibits the reaction [beta Carotene results in increased expression of GJA1 protein] (PMID 16091010)
- beta Carotene inhibits the reaction [Arsenic Trioxide results in decreased activity of GSR protein] (PMID 25542264)
- beta Carotene results in decreased expression of and results in decreased secretion of RBP4 protein (PMID 22542753)
- beta Carotene promotes the reaction [Lipopolysaccharides results in increased secretion of TNF protein] (PMID 19135038)

Effects on cell and tissue processes:
- beta Carotene inhibits the reaction [Arsenic Trioxide results in decreased glutathione derivative biosynthetic process], in Liver (PMID 25542264)
- beta Carotene inhibits the reaction [Arsenic Trioxide results in decreased glutathione derivative biosynthetic process], in Kidney (PMID 25542264)
- beta Carotene inhibits the reaction [Arsenic Trioxide affects glutathione metabolic process], in Liver (PMID 25542264)
- beta Carotene inhibits the reaction [Arsenic Trioxide affects glutathione metabolic process], in Kidney (PMID 25542264)
- beta Carotene inhibits the reaction [[Arsenic Trioxide affects glutathione metabolic process] which results in decreased abundance of Glutathione], in Liver (PMID 25542264)
- beta Carotene inhibits the reaction [[Arsenic Trioxide affects glutathione metabolic process] which results in decreased abundance of Glutathione], in Kidney (PMID 25542264)
- beta Carotene inhibits the reaction [[Arsenic Trioxide affects glutathione metabolic process] which results in increased abundance of Glutathione Disulfide], in Liver (PMID 25542264)
- beta Carotene inhibits the reaction [[Arsenic Trioxide affects glutathione metabolic process] which results in increased abundance of Glutathione Disulfide], in Kidney (PMID 25542264)
- beta Carotene inhibits the reaction [Arsenic Trioxide results in increased lipid oxidation], in Liver (PMID 25542264)
- beta Carotene inhibits the reaction [Arsenic Trioxide results in increased lipid oxidation], in Kidney (PMID 25542264)
- beta Carotene inhibits the reaction [[Arsenic Trioxide results in increased lipid oxidation] which results in increased abundance of Thiobarbituric Acid Reactive Substances], in Liver (PMID 25542264)
- beta Carotene inhibits the reaction [[Arsenic Trioxide results in increased lipid oxidation] which results in increased abundance of Thiobarbituric Acid Reactive Substances], in Kidney (PMID 25542264)
- beta Carotene promotes the reaction [methylmercuric chloride results in increased membrane lipid catabolic process], in Liver (PMID 8295846)
- beta Carotene promotes the reaction [methylmercuric chloride results in increased membrane lipid catabolic process], in Kidney (PMID 8295846)
- beta Carotene promotes the reaction [methylmercuric chloride results in increased membrane lipid catabolic process], in Brain (PMID 8295846)
- beta Carotene results in decreased membrane lipid catabolic process, in Embryo, Mammalian, Fibroblasts, Cell Line (PMID 1934296)
- beta Carotene inhibits the reaction [Arsenic Trioxide results in increased positive regulation of apoptotic DNA fragmentation], in Liver (PMID 25542264)
- beta Carotene inhibits the reaction [Arsenic Trioxide results in increased positive regulation of apoptotic DNA fragmentation], in Kidney (PMID 25542264)
- beta Carotene results in decreased positive regulation of cell population proliferation, in Neuroglia, Cell Line, Tumor (PMID 23859036)
- beta Carotene inhibits the reaction [Arsenic Trioxide results in decreased positive regulation of glutathione peroxidase activity], in Liver (PMID 25542264)
- beta Carotene inhibits the reaction [Arsenic Trioxide results in decreased positive regulation of glutathione peroxidase activity], in Kidney (PMID 25542264)
- beta Carotene inhibits the reaction [Arsenic Trioxide results in decreased positive regulation of multicellular organism growth] (PMID 25542264)
- beta Carotene inhibits the reaction [Arsenic Trioxide results in decreased positive regulation of organ growth], in Liver (PMID 25542264)
- beta Carotene inhibits the reaction [Arsenic Trioxide results in decreased positive regulation of organ growth], in Kidney (PMID 25542264)
- beta Carotene inhibits the reaction [Arsenic Trioxide results in decreased positive regulation of superoxide dismutase activity], in Liver (PMID 25542264)
- beta Carotene inhibits the reaction [Arsenic Trioxide results in decreased positive regulation of superoxide dismutase activity], in Kidney (PMID 25542264)
